One subsystem of Casini2022 - Methanothermobacter marburgensis Marburg (BioModels MODEL2211290003), a genome-scale metabolic model of Methanothermobacter marburgensis str. Marburg: 4 reactions and 1 gene.

1. Ftsa: coenzyme F390-A synthetase, EC 2.7.7.-
   ATP + oxidized coenzyme F420 (8-hydroxy-5-deazaflavin) → Diphosphate + coenzyme F390-A (adenosine)  (cytosol)
   Genes: ISG34_00550

2. coenzyme F390-A hydrolase
   H2O + coenzyme F390-A (adenosine) ⇌ AMP + 2 Intracellular proton, H+_c + oxidized coenzyme F420 (8-hydroxy-5-deazaflavin)  (cytosol)

3. Ftsa: coenzyme F390-G synthetase, EC 2.7.7.-
   Guanosine 5'-triphosphate + oxidized coenzyme F420 (8-hydroxy-5-deazaflavin) → Diphosphate + coenzyme F390-G (guanosine)  (cytosol)
   Genes: ISG34_00550

4. coenzyme F390-G hydrolase
   H2O + coenzyme F390-G (guanosine) ⇌ Guanosine 5'-monophosphate + 2 Intracellular proton, H+_c + oxidized coenzyme F420 (8-hydroxy-5-deazaflavin)  (cytosol)

Subsystem: F390